iUTI89_1310: Lipopolysaccharide Biosynthesis,  Recycling
Organism: Escherichia coli UTI89
8 reactions and 4 genes.

- R1 glucosyl glucosyl glucosyl inner core oligosaccharide lipid A with laurate + UDPgalactose => R1 galactosyl glucosyl glucosyl glucosyl inner core oligosaccharide lipid A with laurate + H+ + UDP in the cytosol. Galactosyltransferase I  LPS R1 core synthesis, encoded by rfaJ [UTI89_C4171].
- R1 galactosyl glucosyl glucosyl glucosyl inner core oligosaccharide lipid A with laurate + UDPgalactose => Core oligosaccharide lipid A with laurate + H+ + UDP in the cytosol. Galactosyltransferase II  LPS R1 core synthesis, encoded by waaW [UTI89_C4169].
- ATP + Heptosyl phospho heptosyl heptosyl kdo2 lipidA with laurate => ADP + H+ + R1 inner core oligosaccharide lipid A E coli with laurate in the cytosol. LPS heptose kinase II  LPS core synthesis, encoded by rfaY [UTI89_C4170].
- ATP + Heptosyl-phospho-heptosyl-heptosyl-kdo2-lipidA => ADP + H+ + R1 inner core oligosaccharide lipid A E coli in the cytosol. LPS heptose kinase II  LPS core synthesis, encoded by rfaY [UTI89_C4170].
- R1 glucosyl inner core oligosaccharide lipid A + UDPglucose => R1 glucosyl glucosyl inner core oligosaccharide lipid A + H+ + UDP in the cytosol. Glucosyltransferase I LPS R1 core synthesis, encoded by waaV [UTI89_C4168].
- R1 glucosyl glucosyl glucosyl inner core oligosaccharide lipid A + UDPgalactose => R1 galactosyl glucosyl glucosyl glucosyl inner core oligosaccharide lipid A + H+ + UDP in the cytosol. Galactosyltransferase I  LPS R1 core synthesis, encoded by rfaJ [UTI89_C4171].
- R1 galactosyl glucosyl glucosyl glucosyl inner core oligosaccharide lipid A + UDPgalactose => Core oligosaccharide lipid A + H+ + UDP in the cytosol. Galactosyltransferase II  LPS R1 core synthesis, encoded by waaW [UTI89_C4169].
- R1 glucosyl inner core oligosaccharide lipid A with laurate + UDPglucose => R1 glucosyl glucosyl inner core oligosaccharide lipid A with laurate + H+ + UDP in the cytosol. Glucosyltransferase I LPS R1 core synthesis, encoded by waaV [UTI89_C4168].